rnf213a (ZFIN:ZDB-GENE-050302-100)
GO-CAM causal activity model. Organism: Danio rerio.

Annotated activities:
- rnf213a acts causally upstream of or within sprouting angiogenesis [mutant phenotype: PMID 21799892]
- rnf213a acts causally upstream of or within blood circulation [mutant phenotype: PMID 27125596]